Reaction: (20R,22R)-20,22-dihydroxycholesterol + NADP(+) + H2O = H(+) + O2 + NADPH + Cholest-5-En-3Beta,22R-Diol
Mass and charge balanced.
Compounds:
- (20R,22R)-20,22-dihydroxycholesterol (MNXM1200; chebi:1294), C27H46O3, charge 0, SMILES CC(C)CC[C@@H](O)[C@](C)(O)[C@H]1CC[C@H]2[C@@H]3CC=C4C[C@@H](O)CC[C@]4(C)[C@H]3CC[C@]12C
- NADP(+) (MNXM5; chebi:58349), C21H25N7O17P3, charge -3, SMILES NC(=O)C1=CC=C[N+]([C@@H]2O[C@H](COP(=O)([O-])OP(=O)([O-])OC[C@H]3O[C@@H](N4C=NC5=C4N=CN=C5N)[C@H](OP(=O)([O-])[O-])[C@@H]3O)[C@@H](O)[C@H]2O)=C1
- H2O (WATER; mnx:WATER), H2O, charge 0, SMILES [H]O[H]
- H(+) (MNXM1; mnx:PROTON), H, charge 1, SMILES [H+]
- O2 (MNXM735438; chebi:15379), O2, charge 0, SMILES O=O
- NADPH (MNXM738702; chebi:57783), C21H26N7O17P3, charge -4, SMILES NC(=O)C1=CN([C@@H]2O[C@H](COP(=O)([O-])OP(=O)([O-])OC[C@H]3O[C@@H](N4C=NC5=C4N=CN=C5N)[C@H](OP(=O)([O-])[O-])[C@@H]3O)[C@@H](O)[C@H]2O)C=CC1
- Cholest-5-En-3Beta,22R-Diol (MNXM744530; biggM:M00606), C27H46O2, charge 0, SMILES CC(C)CC[C@H](O)[C@@H](C)C1CCC2C3CC=C4C[C@@H](O)CC[C@]4(C)C3CC[C@@]21C

The same reaction in each source database:
- BiGG: H2O H2O + Nicotinamide adenine dinucleotide phosphate + Cholest-5-En-3Beta,20R,22R-Triol = H+ + Nicotinamide adenine dinucleotide phosphate - reduced + O2 O2 + Cholest-5-En-3Beta,22R-Diol

Names: 22Beta-Hydroxycholesterol:Oxygen Oxidoreductase (Side-Chain-Cleaving)

Source identifiers: BiGG HMR_1928
MetaNetX MNXR158461
